Pathway figure: Carbohydrate metabolism pathway involved in Alpha-amylase
Paper: Transcriptome analysis of perforated small cocoon from Bombyx mori mutants. Keyi Zhou, et al. Sci Rep. 2026;16(NA). PMC12914014, F8

Caption: Schematic diagram of carbohydrate metabolism pathway involved in α-amylase. The green background of the gene indicates that it is down-regulated
